8-((4-chlorophenyl)thio)cyclic-3',5'-GMP
Rattus norvegicus, Comparative Toxicogenomics Database, MeSH C055656

8-((4-chlorophenyl)thio)cyclic-3',5'-GMP results in decreased expression of protein:
- Prkg1 (PMID 9366573)

8-((4-chlorophenyl)thio)cyclic-3',5'-GMP results in decreased expression of protein alternative form:
- Prkg1 (PMID 11799084)

8-((4-chlorophenyl)thio)cyclic-3',5'-GMP results in increased activity of protein:
- Prkg1 (PMID 11799084)

8-((4-chlorophenyl)thio)cyclic-3',5'-GMP results in decreased phosphorylation of protein:
- Vasp (PMID 11799084)

8-((4-chlorophenyl)thio)cyclic-3',5'-GMP results in increased phosphorylation of protein:
- Vasp (PMID 11799084)

Interactions in context:
- [8-((4-chlorophenyl)thio)cyclic-3',5'-GMP co-treated with PRKG1 protein alternative form] inhibits the reaction [Phenylephrine results in increased expression of NPPA mRNA] (PMID 11799084)

Effects on cell and tissue processes:
- 8-((4-chlorophenyl)thio)cyclic-3',5'-GMP inhibits the reaction [1H-(1,2,4)oxadiazolo(4,3-a)quinoxalin-1-one results in increased apoptotic process], in Motor Neurons, Cells, Cultured (PMID 9570801)
- 8-((4-chlorophenyl)thio)cyclic-3',5'-GMP results in decreased apoptotic process, in Motor Neurons, Cells, Cultured (PMID 9570801)
